Reaction: acetoacetyl-CoA (MNXM1103802) + 3-Methylvinylacetate (MNXM166214) = 3-methylbut-3-enoyl-CoA (MNXM36632) + acetoacetate (MNXM729595)
Not balanced or not checked.
Compounds:
- acetoacetyl-CoA (MNXM1103802; chebi:57286), C25H36N7O18P3S, charge -4, SMILES CC(=O)CC(=O)SCCNC(=O)CCNC(=O)[C@H](O)C(C)(C)COP(=O)([O-])OP(=O)([O-])OC[C@H]1O[C@@H](N2C=NC3=C2N=CN=C3N)[C@H](O)[C@@H]1OP(=O)([O-])[O-]
- 3-Methylvinylacetate (MNXM166214; sabiorkM:26222)
- 3-methylbut-3-enoyl-CoA (MNXM36632; chebi:28188), C26H42N7O17P3S, charge 0, SMILES C=C(C)CC(=O)SCCNC(=O)CCNC(=O)[C@H](O)C(C)(C)COP(=O)(O)OP(=O)(O)OC[C@H]1O[C@@H](N2C=NC3=C2N=CN=C3N)[C@H](O)[C@@H]1OP(=O)(O)O
- acetoacetate (MNXM729595; chebi:13705), C4H5O3, charge -1, SMILES CC(=O)CC(=O)[O-]

The same reaction in each source database:
- SABIO-RK: Acetoacetyl-CoA + 3-Methylvinylacetate = Acetoacetate + 3-Methyl-vinylacetyl-CoA

Names: butyrate--acetoacetate CoA-transferase
EC numbers: 2.8.3.9 (butyrate--acetoacetate CoA-transferase)
Source identifiers: SABIO-RK 11112
MetaNetX MNXR130263
